Organism: Homo sapiens
Location: Membrane; Multi-pass membrane protein (Probable)
General function: Involved in calcium channel activity
Specific function: Communication between transverse-tubules and sarcoplasmic reticulum. Contraction of skeletal muscle is triggered by release of calcium ions from SR following depolarization of T-tubules
Domains: MIR (PF02815), Ion_trans (PF00520), Ins145_P3_rec (PF08709), RIH_assoc (PF08454), RYDR_ITPR (PF01365), SPRY (PF00622), RR_TM4-6 (PF06459), RyR (PF02026)

Associated metabolites
Calcium; Magnesium; Caffeine (PMID 17514358); Dantrolene (PMID 6704779, 9924249, 7362049, 7488490, 16945924, 15023108, 12666006, 12167662, 11752352); Suramin (PMID 16056233)

Gene Ontology
Component: intrinsic to membrane; membrane part; membrane; integral to membrane; cell part
Function: transmembrane transporter activity; substrate-specific transmembrane transporter activity; ion transmembrane transporter activity; ion channel activity; cation binding; cation channel activity; ligand-gated ion channel activity; calcium channel activity; intracellular ligand-gated ion channel activity; intracellular ligand-gated calcium channel activity; ryanodine-sensitive calcium-release channel activity; ion binding; metal ion binding; binding; transporter activity; calcium ion binding
Process: cellular calcium ion homeostasis; biological regulation; di-, tri-valent inorganic cation transport; divalent metal ion transport; calcium ion transport; cellular metal ion homeostasis; transport; transmembrane transport; cellular cation homeostasis; cellular ion homeostasis; ion homeostasis; chemical homeostasis; homeostatic process; cation transport; ion transport; regulation of biological quality; establishment of localization

References
PMID 15057824, PMID 18318008, PMID 2298749, PMID 1354642, PMID 8220422, PMID 8661021, PMID 1639409, PMID 1774074, PMID 7751854, PMID 7556644, PMID 9607712, PMID 11562475, PMID 8220423, PMID 7829078, PMID 8012359, PMID 7849712, PMID 7881417, PMID 9066328, PMID 9389851, PMID 9138151, PMID 9497245, PMID 9450902, PMID 10484775, PMID 10051009, PMID 10097181, PMID 10823104, PMID 10888602, PMID 10612851, PMID 11113224, PMID 11389482, PMID 11575529, PMID 11709545, PMID 11741831, PMID 11241852, PMID 11525881, PMID 12059893, PMID 12411788, PMID 12112081, PMID 12066726, PMID 12208234, PMID 12123492, PMID 11928716, PMID 12136074, PMID 12883402, PMID 14670767, PMID 12937085, PMID 12709367, PMID 12566385, PMID 12719381, PMID 12565913, PMID 15448513, PMID 14732627, PMID 14985404, PMID 15221887, PMID 16163667, PMID 16380615, PMID 17226826, PMID 18253926, PMID 19191329

Protein: Ryanodine receptor 1 (gene RYR1, UniProt P21817, HMDBP07974, locus 19q13.1); also called RYR-1, RyR1, Skeletal muscle calcium release channel, Skeletal muscle-type ryanodine receptor